Bepirovirsen sodium (JAN/USAN)
KEGG drug D12615

## Properties
  Formula: C230H290N88O115P19S19. 19Na
  Exact mass: 7756.7314
  Mol weight: 7761.87
  Type: Antisense oligonucleotide

## Efficacy
  Antiviral

## Targets
  HBV mRNA

## Classification
  Antimicrobials > Antivirals > Polyprotein cleavage inhibitor > HBV mRNA antisense

## Comment
  Treatment of hepatitis B virus (HBV) infection

## Cross-references
  CAS: 2563929-84-8
  PubChem: 497621028
